Pathway figure: Brominated indoles from a marine mollusc inhibit inflammation in a murine model of acute lung injury
Paper: Brominated indoles from a marine mollusc inhibit inflammation in a murine model of acute lung injury. Tarek B. Ahmad, et al. PLoS One. 2017;12(10):e0186904. PMC5658094, F6
Text mining of the figure suggests these Homo sapiens genes: TLR4, AIR, MYD88

Caption: 6-Bromoisatin in D. orbita hypobranchial gland (HGB) extracts prevent acute lung damage caused by inflammatory neutrophils by reducing the synthesis of pro-inflammatory cytokines. This may occur due to blocking the LPS-induced NFκB translocation into the nucleus and activation of macrophages and direct inhibition of inflammatory mediators, such as TNFα and nitric oxide (NO), as has been previously demonstrated in vitro for 6-bromoisatin []. Alternatively, it is possible that the HGB extracts and associated compounds also have an upstream effect by modulating the interaction of LPS with plasma membrane receptors. This figure was developed from known inflammatory pathways in lung macrophages [].
